Pathway: IMP biosynthesis via de novo pathway
Organism: Bartonella bacilliformis (strain ATCC 35685 / KC583 / Herrer 020/F12,63)

Class: Purine metabolism

Sub-pathway: 5-amino-1-(5-phospho-D-ribosyl)imidazole from N(2)-formyl-N(1)-(5-phospho-D-ribosyl)glycinamide
Step 1 of 2: Phosphoribosylformylglycinamidine synthase subunit PurL, gene purL (BARBAKC583_0863), UniProt A1UT47, EC 6.3.5.3
  N(2)-formyl-N(1)-(5-phospho-beta-D-ribosyl)glycinamide + L-glutamine + ATP + H2O = 2-formamido-N(1)-(5-O-phospho-beta-D-ribosyl)acetamidine + L-glutamate + ADP + phosphate + H(+) [RHEA:17129]
  Location: Cytoplasm
  Evidence for the pathway: by sequence model

Sub-pathway: 5-formamido-1-(5-phospho-D-ribosyl)imidazole-4-carboxamide from 5-amino-1-(5-phospho-D-ribosyl)imidazole-4-carboxamide (10-formyl THF route)
Step 1 of 1: Bifunctional purine biosynthesis protein PurH, gene purH (BARBAKC583_0074), UniProt A1UR09, EC 2.1.2.3, 3.5.4.10
  (6R)-10-formyltetrahydrofolate + 5-amino-1-(5-phospho-beta-D-ribosyl)imidazole-4-carboxamide = 5-formamido-1-(5-phospho-D-ribosyl)imidazole-4-carboxamide + (6S)-5,6,7,8-tetrahydrofolate [RHEA:22192]
  IMP + H2O = 5-formamido-1-(5-phospho-D-ribosyl)imidazole-4-carboxamide [RHEA:18445]
  Evidence for the pathway: by sequence model

Sub-pathway: IMP from 5-formamido-1-(5-phospho-D-ribosyl)imidazole-4-carboxamide
Step 1 of 1: Bifunctional purine biosynthesis protein PurH, gene purH (BARBAKC583_0074), UniProt A1UR09, EC 2.1.2.3, 3.5.4.10
  (6R)-10-formyltetrahydrofolate + 5-amino-1-(5-phospho-beta-D-ribosyl)imidazole-4-carboxamide = 5-formamido-1-(5-phospho-D-ribosyl)imidazole-4-carboxamide + (6S)-5,6,7,8-tetrahydrofolate [RHEA:22192]
  IMP + H2O = 5-formamido-1-(5-phospho-D-ribosyl)imidazole-4-carboxamide [RHEA:18445]
  Evidence for the pathway: by sequence model
